MNXR105101: Glucuronosyltransferase

Reaction: UDP + all-trans-retinoyl-1-O-(beta-D-glucuronate) = UDP-alpha-D-glucuronate + 13-cis-retinoate
Mass and charge balanced.
Compounds:
- UDP (MNXM1102128; chebi:58223), C9H11N2O12P2, charge -3, SMILES O=C1C=CN([C@@H]2O[C@H](COP(=O)([O-])OP(=O)([O-])[O-])[C@@H](O)[C@H]2O)C(=O)N1
- all-trans-retinoyl-1-O-(beta-D-glucuronate) (MNXM1363989; chebi:139181), C26H35O8, charge -1, SMILES CC1=C(/C=C/C(C)=C/C=C/C(C)=C/C(=O)O[C@@H]2O[C@H](C(=O)[O-])[C@@H](O)[C@H](O)[C@H]2O)C(C)(C)CCC1
- UDP-alpha-D-glucuronate (MNXM1104890; chebi:58052), C15H19N2O18P2, charge -3, SMILES O=C1C=CN([C@@H]2O[C@H](COP(=O)([O-])OP(=O)([O-])O[C@H]3O[C@H](C(=O)[O-])[C@@H](O)[C@H](O)[C@H]3O)[C@@H](O)[C@H]2O)C(=O)N1
- 13-cis-retinoate (MNXM58377; chebi:169952), C20H27O2, charge -1, SMILES CC1=C(/C=C/C(C)=C/C=C/C(C)=C\C(=O)[O-])C(C)(C)CCC1

The same reaction in each source database:
- BiGG RE2147C (Glucuronosyltransferase): UDP C9H11N2O12P2 + 13-cis-retinoyl glucuronide = UDP-D-glucuronate + 13-cis-retinoate
- BiGG UGT1A5r2 (UDP-glucuronosyltransferase 1-10 precursor, microsomal (13-cis)): 13-cis-retinoyl glucuronide + UDP C9H11N2O12P2 = 13-cis-retinoate + UDP-D-glucuronate
- VMH RE2147C: UDP-D-glucuronate + 13-cis-retinoate => UDP + 13-cis-retinoyl glucuronide
- VMH UGT1A5r2: 13-cis-retinoate + UDP-D-glucuronate => UDP + 13-cis-retinoyl glucuronide
